Pathway figure: EGFR-dependent TOR-independent endocycles support Drosophila gut epithelial regeneration.
Paper: EGFR-dependent TOR-independent endocycles support Drosophila gut epithelial regeneration. Jinyi Xiang, et al. Nat Commun. 2017;8:15125. PMC5436070, F7
Possible Drosophila melanogaster genes, matched automatically to the figure's text: InR, tor, mTor, ras, Raf, E2f1, pe

Caption: Upper panel: Under normal physiological conditions, both EGFR/MAPK and InR/Pi3K/TOR pathways act in progenitor cells to control their proliferation and growth. But only the InR/Pi3K/TOR pathway, and not the EGFR/MAPK pathway, is active in ECs to promote their growth with endoreplication. Lower panel: During infection-induced regeneration, EGFR/MAPK signaling is strongly induced in progenitor cells and inherited by their progeny. This results in hyperproliferation of ISCs and hypertrophy and higher ploidy in ECs. EGFR/MAPK signaling post-transcriptionally up-regulates E2f1 to induce this EC endorelplication.
